MNXR154603: Efflux of AM19-cyclosporine into bile

Reaction: H(+) [side 1] + ADP [side 1] + AM19 (cyclosporine) [side 2] + phosphate [side 1] = ATP [side 1] + AM19 (cyclosporine) [side 1] + H2O [side 1]
Mass and charge balanced. Transport between compartments.
Compounds:
- H(+) (MNXM1; mnx:PROTON), H, charge 1, SMILES [H+]
- ADP (MNXM40333; chebi:456216), C10H12N5O10P2, charge -3, SMILES NC1=NC=NC2=C1N=CN2[C@@H]1O[C@H](COP(=O)([O-])OP(=O)([O-])[O-])[C@@H](O)[C@H]1O
- AM19 (cyclosporine) (MNXM744604; biggM:am19cs), C62H111N11O14, charge 0, SMILES CCC1NC(=O)C(C(O)C(C)C/C=C/CO)N(C)C(=O)C(C(C)C)N(C)C(=O)C(CC(C)C)N(C)C(=O)C(CC(C)CO)N(C)C(=O)C(C)NC(=O)C(C)NC(=O)C(CC(C)C)N(C)C(=O)C(C(C)C)NC(=O)C(CC(C)C)N(C)C(=O)CN(C)C1=O
- phosphate (MNXM9; chebi:43474), HO4P, charge -2, SMILES [H]OP(=O)([O-])[O-]
- ATP (MNXM3; chebi:30616), C10H12N5O13P3, charge -4, SMILES NC1=NC=NC2=C1N=CN2[C@@H]1O[C@H](COP(=O)([O-])OP(=O)([O-])OP(=O)([O-])[O-])[C@@H](O)[C@H]1O
- H2O (WATER; mnx:WATER), H2O, charge 0, SMILES [H]O[H]

The same reaction in each source database:
- BiGG AM19CSteb (Efflux of AM19-cyclosporine into bile): ADP C10H12N5O10P2 [cytosol] + H+ [cytosol] + Phosphate [cytosol] + AM19 (cyclosporine) [extracellular] = ATP C10H12N5O13P3 [cytosol] + H2O H2O [cytosol] + AM19 (cyclosporine) [cytosol]
